# CYP51A1
Class: enzyme
Family: CYP39, CYP46 and CYP51 families
Genes: human CYP51A1; mouse Cyp51; rat Cyp51

Ligands:
- azalanstat (inhibitor, inhibition; pKi 9.1; human; PMID 8340925)
- compound 10 [PMID: 31663733] (inhibitor, irreversible inhibition; pIC50 6.0; human; PMID 31663733)